Cannabinoids in Breast Cancer: Differential Susceptibility According to Subtype
Cannabinoids in Breast Cancer: Differential Susceptibility According to Subtype. Cristina Ferreira Almeida, et al. Molecules. 2022 Jan;27(1):156. PMC8746990, F5

Antitumor effects mediated by AEA on ER+ breast tumors. The sustained activation of the Raf-1/ERK pathway, as well as cell cycle arrest, reduces cell proliferation and survival. AEA is also able to inhibit aromatase function and decrease its protein levels, to downregulate ERα and upregulate ERβ, inducing apoptosis and decreasing cell viability. AC: adenylyl cyclase; CB1: cannabinoid receptor 1; ERα: estrogen receptor α; ERβ: estrogen receptor β; ERK: extracellular signal-regulated kinase; NGF: nerve growth factor; Raf-1: proto-oncogene Raf-1.

Candidate Homo sapiens genes, from OCR of the figure and alias matching: RAF1, EPHB2, MAPK1, MAPK3, ADCY1, ADCY2, ADCY3, ADCY4, ADCY5, ADCY6, ADCY7, ADCY8, ADCY9, ADCY10, ESR1, ERAL1, ESR2, CNR1, NGF
